TkR86C
Organism: Drosophila melanogaster
Protein name: Tachykinin-like peptides receptor 86C

Ligands in cell-cell communication lists:
1. Tk (Tachykinins): listed by FlyPhoneDB, FlyPhoneDB2; other; high rank; annotation
2. Tep2: listed by FlyPhoneDB2; other; moderate rank; prediction